Automatic matches of the figure's words to Homo sapiens gene names (unchecked): LRP5, SMAD1, SMAD5, SMAD6, SMAD4, APC

Caption: Major signaling pathways regulating bone remodeling in osteoporosis. Bone remodeling is tightly controlled by the OPG/RANKL/RANK, BMP/SMAD, and Wnt/β-catenin pathways, which coordinately regulate osteoclast differentiation, osteoblast activity, and downstream osteogenic gene transcription. Dysregulation of these interconnected signaling cascades contributes to excessive bone resorption and impaired bone formation in osteoporosis, highlighting their importance as therapeutic targets for bone-targeted nanomedicine
Paper: Bone-seeking nanomaterials for rebalancing bone remodeling in osteoporosis. Fei Wang, et al. Int J Pharm X. 2026 Jun;11(NA). PMC13260210, F2
Pathway figure: Major signaling pathways regulating bone remodeling in osteoporosis
